MNXR112372: reaction in the MetaNetX namespace

Reaction: (R)-2-(phosphonomethyl)malate = 2-Oxo-4-phosphonobutanoate
Not balanced or not checked.
Compounds:
- (R)-2-(phosphonomethyl)malate (MNXM1368214; chebi:136541), C5H6O8P, charge -3, SMILES O=C([O-])C[C@](O)(CP(=O)([O-])O)C(=O)[O-]
- 2-Oxo-4-phosphonobutanoate (MNXM9882; chebi:81397), C4H7O6P, charge 0, SMILES O=C(O)C(=O)CCP(=O)(O)O

The same reaction in each source database:
- KEGG R08881: (R)-2-(Phosphonomethyl)malate <=> 2-Oxo-4-phosphonobutanoate
